Data on one enzyme class from the literature (BRENDA)
Reaction: (+)-Camphor + NADPH + H+ + O2 = (+)-6-exo-hydroxycamphor + NADP+ + H2O
Substrates and products in Salvia officinalis: (+)-camphor + NADPH + H+ + O2 -> (+)-6-exo-hydroxycamphor + NADP+ + H2O [Funk 1992, Funk 1993]; the microsomal camphor-6-exo-hydroxylase system requires molecular oxygen and a reduced pyridine nucleotide [Funk 1993]
Cofactors in Salvia officinalis: cytochrome P450 (enzyme is a cytochrome P450-dependent monooxygenase) [Funk 1992]; NADPH (absolute requirement for NADPH and O2) [Funk 1992]; NADH (21% of the rate with NADPH) [Funk 1993]; NADPH [Funk 1993]
Metals and ions in Salvia officinalis: MnCl2 (upon treatment of sage suspension cultures with 30 mM MnCI2, camphor-6-hydroxylase activity is induced up to 7fold) [Funk 1993]
Activators (+) in Salvia officinalis: FAD (inclusion of both FAD and FMN in the incubation mixture enhances hydroxylation activity 2.4fold) [Funk 1993]; FMN (inclusion of both FAD and FMN in the incubation mixture enhances hydroxylation activity 2.4fold) [Funk 1993]
Inhibitors (-) in Salvia officinalis: clotrimazole (84% inhibition at 0.05 mM) [Funk 1992, Funk 1993]; CO (73% inhibition at CO:O2 ratio of 9:1, activity is partially restored by blue light) [Funk 1992, Funk 1993]; cytochrome c (95% inhibition at 0.05 mM) [Funk 1993]
KM in Salvia officinalis: 0.034 mM for (+)-Camphor (pH 7.0, 32°C) [Funk 1993]
Function in Salvia officinalis: physiological function (pathway for camphor degradation follows the oxidative ring opening sequence from (+)-camphor to 6-hydroxycamphor, 6-oxocamphor, alpha-campholonic acid, and 2-hydroxy-alpha-campholonic acid. The catabolism of camphor via 1,2-campholide is a minor degradative pathway) [Funk 1992]
Localisation in Salvia officinalis: membrane (light membrane fraction) [Funk 1992]; membrane (microsomal membrane) [Funk 1993]; microsome (microsomal membrane) [Funk 1993]
Source tissue in Salvia officinalis: cell suspension culture [Funk 1992, Funk 1993]
Subunits in Salvia officinalis: x * 58000, SDS-PAGE [Funk 1993]
Molecular weight in Salvia officinalis: 58000 Da (x * 58000, SDS-PAGE) [Funk 1993]
pH optimum in Salvia officinalis: 7 [Funk 1992, Funk 1993]
pH range in Salvia officinalis: 6.5-7.5 (more than 60% of maximum activity within) [Funk 1993]
Substrates and products in Pseudomonas putida: (+)-camphor + NADPH + H+ + O2 -> (+)-6-exo-hydroxycamphor + NADP+ + H2O [Kim 2009]; limonene + NADPH + H+ + O2 -> (-)-perillyl alcohol + NADP+ + H2O [Kim 2009]
Expression in Pseudomonas putida: the genes responsible for early steps of D-camphor degradation, i.e. 5-exo-hydroxycamphor dehydrogenase, camD gene, cytochrome P-450cam, camC, NADH-putidaredoxin reductase camA, and putidaredoxin camB form an operon, camDCAB, and are under negative control by the gene camR located immediately upstream from the camD gene [Koga 1989]
Variants in Pseudomonas putida: functional expression in Escherichia coli of tricistronic constructs consisting of P450cam and the auxiliary proteins, Pd and PdR. Transformed bacterial whole cells efficiently oxidize (1R)-(+)-camphor to 6-exo-hydroxycamphor and interestingly limonene to (-)-perillyl alcohol. These bioengineered Escherichia coli cells possess a heterologous selfsufficient P450 catalytic system [Kim 2009]
Cloning in Pseudomonas putida: expression in Escherichia coli [Kim 2009]

Enzyme: EC 1.14.13.161: (+)-camphor 6-exo-hydroxylase.
Class: Oxidoreductases > Acting on paired donors, with incorporation or reduction of molecular oxygen > With NADH or NADPH as one donor, and incorporation of one atom of oxygen into the other donor
Synonyms: (+)-camphor 6-hydroxylase, P450cam
Protein in Salvia officinalis: studied in [Funk 1992, Funk 1993]
Protein in Pseudomonas putida: studied in [Kim 2009, Koga 1989]
Names used in Pseudomonas putida: P450cam [Kim 2009]

References:
[Kim 2009] Kim, D.; Ortiz de Montellano, P.R. Tricistronic overexpression of cytochrome P450cam, putidaredoxin, and putidaredoxin reductase provides a useful cell-based catalytic system (2009), Biotechnol. Lett., 31, 1427-1431.
[Funk 1992] Funk, C.; Koepp, A.E.; Croteau, R. Catabolism of camphor in tissue cultures and leaf disks of common sage (Salvia officinalis) (1992), Arch. Biochem. Biophys., 294, 306-313.
[Koga 1989] Koga, H.; Yamaguchi, E.; Matsunaga, K.; Aramaki, H.; Horiuchi, T. Cloning and nucleotide sequences of NADH-putidaredoxin reductase gene (camA) and putidaredoxin gene (camB) involved in cytochrome P-450cam hydroxylase of Pseudomonas putida (1989), J. Biochem., 106, 831-836.
[Funk 1993] Funk, C.; Croteau, R. Induction and characterization of a cytochrome P-450-dependent camphor hydroxylase in tissue cultures of common sage (Salvia officinalis) (1993), Plant Physiol., 101, 1231-1237.